halofantrine
Homo sapiens, Comparative Toxicogenomics Database, MeSH C023768

Halofantrine results in decreased activity of protein:
- KCNH2 (PMID 28551711)

Effects on cell and tissue processes:
- halofantrine results in increased cell death, in Blood, Cell Line, Tumor (PMID 27099147)
